CDC2
Mus musculus, iPTMnet

Note: the organism is that of the substrates

Substrates (phosphorylation sites) (1):
- Hmga1 (high mobility group AT-hook 1): T53 (UniProt); PMID 19131326
